Organism: Homo sapiens
Location: Membrane; Multi-pass membrane protein (Potential)
General function: Amino acid transport and metabolism
Specific function: Putative sodium-dependent amino acid/proton antiporter
Domains: Aa_trans (PF01490)

## Associated metabolites
Sodium

## References
PMID 14702039, PMID 15489334, PMID 16625196, PMID 15498874

Protein: Putative sodium-coupled neutral amino acid transporter 10 (gene SLC38A10, UniProt Q9HBR0, HMDBP09071, locus 17q25.3)